Enzyme: (S)-scoulerine 9-O-methyltransferase
EC 2.1.1.117
Class: Transferases > Transferring one-carbon groups > Methyltransferases
Systematic name: S-adenosyl-L-methionine:(S)-scoulerine 9-O-methyltransferase

## Reaction
S-adenosyl-L-methionine + (S)-scoulerine = S-adenosyl-L-homocysteine + (S)-tetrahydrocolumbamine

## Reactions in KEGG
S-Adenosyl-L-methionine + (S)-Scoulerine <=> S-Adenosyl-L-homocysteine + Isocorypalmine (R03835)

## Substrates
S-adenosyl-L-methionine; (S)-scoulerine

## Products
S-adenosyl-L-homocysteine; (S)-tetrahydrocolumbamine

## Pathways
Isoquinoline alkaloid biosynthesis (map00950)
Metabolic pathways (map01100)
Biosynthesis of secondary metabolites (map01110)

## Comment
The product of this reaction is a precursor for protoberberine alkaloids in plants

## Orthologs
(S)-scoulerine 9-O-methyltransferase (SMT, K13397)

## History
EC 2.1.1.117 created 1999

## References
Muemmler S et al. S-adenosyl-L-methionine: (S)-scoulerine 9-O-methyltransferase, a highly stereo- and regio-specific enzyme in tetrahydroprotoberberine biosynthesis. Plant Cell Rep 4:36-9 (1985) PMID:24253642
